A lipid-related gene of Homo sapiens (LIPID MAPS Proteome Database).

GO function: alpha-1,3-galactosyltransferase activity (IEA)
GO process: glycosphingolipid biosynthetic process (IEA); lipid glycosylation (IEA)
GO component: Golgi apparatus (IEA); membrane (IEA); vesicle (IEA)
Domains: Glycosyl transferase, family 6; Nucleotide-diphospho-sugar transferases

Together, these records describe A3GALT2, alpha 1,3-galactosyltransferase 2 (Homo sapiens).